Migraine and neuroinflammation: the inflammasome perspective
Migraine and neuroinflammation: the inflammasome perspective. Oguzhan Kursun, et al. J Headache Pain. 2021;22(1):55. PMC8192049, F2

New era for migraine: Inflammasome activation as a treatment target or a biomarker. In the background of genetically hyperexcitable brain, triggering factors induce CSD which results in Pannexin-1 megachannel opening and K+ efflux from P2X7R, consequently creates stress on the cell. Reactive oxygen species (ROS) from membranous Arachidonic acid (AA) and mitochondria respond to this cellular stress via mtROS production which is sensed by mtDNA and TXNIP. K+ efflux, mtDNA and Pannexin-1 megachannel opening cause the assembly of inflammasome complex elements (NLRP3, ASC, pro-caspase-1) and activation of caspase-1 which cleaves pro forms of IL-1β and IL-18 and ignites parenchymal neuroinflammatory signaling to alert adjacent cells. This cascade eventually reaches the trigeminovascular system around meningeal vessels which results in activation of this system and consequently headache. COVID-19 viroporins induce NLRP3 inflammasome formation via increase in mitochondrial ROS production. This may be an overlapping mechanism in migraine and COVID-19 headache. On the contrary, ACh, main actor in cholinergic anti-inflammatory pathway, inhibits NLRP3 inflammasome by decreasing mtDNA release through binding to mitochondrial α7 nAChR

Text mining of the figure suggests these Homo sapiens genes: FGFR3, CHRNA4, ESR1, ERAL1, TGFBI, CSAD, ATP8A2, TXNIP, NLRP3, STS, PYCARD, IL13, IL18
